Curated chemical-gene interactions, Comparative Toxicogenomics Database
Organism: Mus musculus

Interactions in context:
- Cadmium Chloride inhibits the reaction [POMC protein results in increased secretion of the compound] (PMID 8299002)
- POMC protein results in increased secretion of the compound (PMID 8299002)

Compound: 20-alpha-Dihydroprogesterone (MeSH D004092)
